Organism: Homo sapiens
Category: Drug Action

## Compounds and other labels in the diagram
Nelarabine

Pathway: Nelarabine Drug Metabolism Action Pathway (PW145356)